Organism: Homo sapiens

Regulation collected from pathway and interaction resources:
AR (Androgen receptor) regulates transcription of [this gene product] [HTRIdb; PMID 20610535]

Intercellular roles and location: intracellular

Target: PLPBP
Identifier: O94903
Protein name: Pyridoxal phosphate homeostasis protein